# Caspase 1 complex
Type: complex
Organism: Homo sapiens
Identifier: SIGNOR-C220
Members: CASP1

Curated causal relations that act on it:
AIM2 inflammasome (complex: AIM2, CASP1, PYCARD) up-regulates the activity of Caspase 1 complex (complex) by cleavage.
  Evidence (PMID 30288079): Canonical inflammasomes form activation platforms for caspase-1. Their assembly depends on some dedicated cytosolic PRRs from the nucleotide-binding domain leucin-rich repeat (NLR) family including NLR and pyrin domain containing receptor 1 (NLRP1), NLRP3, and NLR and caspase recruitment domain containing receptor 4 (NLRC4); the AIM2-like receptors (ALR) family including absent in melanoma 2 (AIM2); or the tripartite motif (TRIM) family including pyrin.

NLRC4 inflammasome (complex: CASP1, NAIP, NLRC4, PYCARD) up-regulates the activity of Caspase 1 complex (complex) by cleavage.
  Evidence (PMID 30288079): Canonical inflammasomes form activation platforms for caspase-1. Their assembly depends on some dedicated cytosolic PRRs from the nucleotide-binding domain leucin-rich repeat (NLR) family including NLR and pyrin domain containing receptor 1 (NLRP1), NLRP3, and NLR and caspase recruitment domain containing receptor 4 (NLRC4); the AIM2-like receptors (ALR) family including absent in melanoma 2 (AIM2); or the tripartite motif (TRIM) family including pyrin.

NLRP1 inflammasome (complex: CASP1, NLRP1, PYCARD) up-regulates the activity of Caspase 1 complex (complex) by cleavage.
  Evidence (PMID 30288079): Canonical inflammasomes form activation platforms for caspase-1. Their assembly depends on some dedicated cytosolic PRRs from the nucleotide-binding domain leucin-rich repeat (NLR) family including NLR and pyrin domain containing receptor 1 (NLRP1), NLRP3, and NLR and caspase recruitment domain containing receptor 4 (NLRC4); the AIM2-like receptors (ALR) family including absent in melanoma 2 (AIM2); or the tripartite motif (TRIM) family including pyrin.

NLRP3 inflammasome (complex: CASP1, NLRP3, PYCARD) up-regulates the activity of Caspase 1 complex (complex) by cleavage.
  Evidence (PMID 30288079): Canonical inflammasomes form activation platforms for caspase-1. Their assembly depends on some dedicated cytosolic PRRs from the nucleotide-binding domain leucin-rich repeat (NLR) family including NLR and pyrin domain containing receptor 1 (NLRP1), NLRP3, and NLR and caspase recruitment domain containing receptor 4 (NLRC4); the AIM2-like receptors (ALR) family including absent in melanoma 2 (AIM2); or the tripartite motif (TRIM) family including pyrin.

Pyrin inflammasome (complex: MEFV, CASP1, PYCARD) up-regulates the activity of Caspase 1 complex (complex) by cleavage.
  Evidence (PMID 30288079): Canonical inflammasomes form activation platforms for caspase-1. Their assembly depends on some dedicated cytosolic PRRs from the nucleotide-binding domain leucin-rich repeat (NLR) family including NLR and pyrin domain containing receptor 1 (NLRP1), NLRP3, and NLR and caspase recruitment domain containing receptor 4 (NLRC4); the AIM2-like receptors (ALR) family including absent in melanoma 2 (AIM2); or the tripartite motif (TRIM) family including pyrin.

CASP1 (Caspase-1) is a component of Caspase 1 complex (complex); regulator modified by cleavage:Asp119.
  Evidence (PMID 7721861): The interleukin-1 beta-converting enzyme is a heterodimeric cysteine protease that is produced as a 45-kDa precursor. The full-length precursor form of the enzyme was expressed in Escherichia coli as insoluble inclusion bodies. Following solubilization and refolding of the 45-kDa protein, autoproteolytic conversion to a heterodimeric form containing 10- and 20-kDa subunits was observed.